Left side:
- 4-oxocyclohexa-2,5-diene-1-carboxylate: CHEBI:229703; formula C7H5O3, charge -1; SMILES O=C1C=CC(C(=O)[O-])C=C1
Right side:
- 4-hydroxybenzoate: CHEBI:17879; formula C7H5O3, charge -1; SMILES O=C([O-])c1ccc(O)cc1
Reaction SMILES (left to right): O=C1C=CC(C(=O)[O-])C=C1>>O=C([O-])C1=CC=C(O)C=C1
Status: approved, chemically balanced.

Literature: PMID:34583900

These participants make up RHEA:79163: 4-oxocyclohexa-2,5-diene-1-carboxylate = 4-hydroxybenzoate
Cross-references: MetaCyc RXN-24283
Comment: This reaction can occur spontaneously.
